The Small Mitochondrial Integral Membrane Protein (SMIM) Family (TC 1.A.124)

Transporter Classification Database family. Class 1: Channels/Pores; subclass 1.A: α-Type Channels. 8 transport systems.

1.A.124.1.1  The type II transmembrane protein, SMIM1, of 78 aas and 1 C-terminal TMS and SMIM2 of 85 aas with 1 TMS near the N-terminus of the protein. SMIM1 is the carrier of the Vel human blood group antigen (Kelley et al. 2019). Together with SMIM2 (MIM2), it forms the MIM complex, a heterodimeric ion channel (Checchetto and Szabo 2018).
Example: Dimeric SMIM1/2 of Homo sapiens
Proteins: SMIM1 (B2RUZ4) - Small integral membrane protein 1 - Homo sapiens (Human) - 1 TMS; SMIM2 (Q9BVW6) - Small integral membrane protein 2 - Homo sapiens (Human) - 1 TMS - Membrane / Single-pass membrane protein

1.A.124.1.2  The small integral membrane protein 1-like protein, SMIM1, of 73 aas and 1 TMS.
Example: SIM1 of Neolamprologus brichardi
Protein: XP_006785350.1 - PREDICTED: small integral membrane protein 1-like - Neolamprologus brichardi - 1 TMS

1.A.124.1.3  Small integral membrane protein 1, SMIM1, of 71 aas and 1 C-terminal TMS.
Example: SMIM1 of Triplophysa tibetana
Protein: KAA0714111.1 - Small integral membrane protein 1 - Triplophysa tibetana - 1 TMS

1.A.124.1.4  Small integral membrane protein 1, isoform X2, of 139 aas and 1 central TMS.
Example: SMIM1 of Octodon degus (degu)
Protein: XP_023555200.1 - small integral membrane protein 1 isoform X2 - Octodon degus

1.A.124.1.5  PilZ domain-containing protein of 126 aas and probably 1 central TMS. Only the N-terminal segment shows sequence similarity with TC# 1.A.124.1.1.
Example: PilZ domain protein of Bosea sp.
Protein: WP_092160527.1 - PilZ domain-containing protein - Bosea sp. DSM 18164

1.A.124.1.6  Uncharacterized protein of 208 aas and 1 TMS near the N-terminus of the protein.
Example: UP of Priapulus caudatus
Protein: XP_014663504.1 - PREDICTED: uncharacterized protein LOC106806157 - Priapulus caudatus - 1 TMS

1.A.124.1.7  Small Mitochondrial Integral Membrane protein 2, SMIM2, of 122 aas and one TMS.
Example: SMIM2 of Ictidomys tridecemlineatus (thirteen-lined ground squirrel)
Protein: XP_021575929.1 - LOW QUALITY PROTEIN: small integral membrane protein 2 - Ictidomys tridecemlineatus

1.A.124.1.8  Small mitochondrial integral membrane 2 (SMIM2) protein of 77 aas and 1 TMS near the N-terminus.
Example: SMIM2 of Lontra canadensis (Northern American river otter)
Protein: XP_032729778.1 - LOW QUALITY PROTEIN: small integral membrane protein 2 - Lontra canadensis